small nucleolar RNA SNR76
KEGG ortholog K14902
Symbol: SNR76

Functional classification:
* KEGG Orthology (KO) > Brite Hierarchies > Protein families: genetic information processing > Ribosome biogenesis
* KEGG Orthology (KO) > Brite Hierarchies > RNA family > Non-coding RNAs
* Ribosome biogenesis > Related small nucleolar RNAs > Box C/D snoRNAs > SnoRNAs act as guides for 2'-O-ribose methylation
* Non-coding RNAs > Small nucleolar RNA

Genes in model organisms:
* Saccharomyces cerevisiae (budding yeast): SNR76
* Arabidopsis thaliana (thale cress): AT3G03415

References:
* Qu LH et al. Seven novel methylation guide small nucleolar RNAs are processed from a common polycistronic transcript by Rat1p and RNase III in yeast. Mol Cell Biol 19:1144-58 (1999) PMID:9891049
